Casini2022 - genome scale metabolic model (iMTD22IC) of Methanothermobacter thermautotrophicus Delta H (BioModels MODEL2211290001): Amino Acids (Phenylalanine, tyrosine and tryptophan), 3-dehydroquinate biosynthesis II
Organism: Methanothermobacter thermautotrophicus str. Delta H
2 reactions and 1 gene.

reaction | equation | compartment | EC | gene rule | PMID
Methylglyoxal synthase | D-Glyceraldehyde 3-phosphate, Glyceraldehyde 3-phosphate -> enolaldehyde + Phosphate | cytosol | 4.2.3.- | ISG35_04930 | -
spotaneous enolaldehyde to methylglyoxal | enolaldehyde -> Methylglyoxal, Pyruvaldehyde, 2-Oxopropanal | cytosol | - | - | -